Biosynthesis of capsular polysaccharide in Streptococcus agalactiae

Organism: Streptococcus agalactiae (NCBI taxon 1311)
Biosynthetic class: saccharide
Locus: AF332902.1
Annotation: completeness unknown, quality questionable.

Compounds
- capsular polysaccharide: C49H82N2O39, 1322.4495 Da; SMILES CC(=O)N[C@@H]1[C@H](C[C@@](O[C@H]1[C@@H]([C@@H](CO)O)O)(C(=O)O)O[C@H]2[C@H]([C@H](O[C@H]([C@@H]2O)O[C@@H]3[C@H](O[C@@H]([C@@H]([C@H]3O)NC(=O)C)OC[C@@H]4[C@H]([C@@H]([C@H]([C@H](O4)O[C@H]5[C@H](O[C@H]([C@@H]([C@H]5O[C@H]6[C@@H]([C@H]([C@@H]([C@H](O6)CO)O)O)O)O)O[C@@H]7[C@H](O[C@H]([C@@H]([C@H]7O)O)O)CO)CO)O)O)O)CO)CO)O)O; database ids pubchem:3083207

Genes, in cluster order
- cpsD (AAL57107.1): CpsD
- cpsE (AAL57108.1): CpsE. predicted role: biosynthetic, additional; domains Bac_transf
- cpsF (AAL57109.1): CpsF
- cpsG (AAL57110.1): CpsG. predicted role: biosynthetic, additional; domains Glyco_tran_28_C
- cpsH (AAL57111.1): CpsH

References: PMID 11773119